CHP1 (calcium binding protein P22)
Signalling relations curated in SPIKE. Organism: Homo sapiens.

Downstream: CHP1 activates (+) PAK1 by physical interaction [Kiosses 1999, PMID 10562284] [Aronheim 1998, PMID 9778532]
Interacts with: PRSS23 (Y2H) [PMID 16169070]